MNXR153747: 10-methyl-3-hydroxy-undecanoyl-ACP hydro-lyase

Reaction: 10-methyl-3-hydroxy-undecanoyl-ACP = 10-methyl-trans-undec-2-enoyl-ACP + H2O
Not balanced or not checked.
Compounds:
- 10-methyl-3-hydroxy-undecanoyl-ACP (MNXM1091488; biggM:10m3uACP)
- 10-methyl-trans-undec-2-enoyl-ACP (MNXM1091491; biggM:10mtu2eACP)
- H2O (WATER; mnx:WATER), H2O, charge 0, SMILES [H]O[H]

The same reaction in each source database:
- BiGG 10M3HDHL (10-methyl-3-hydroxy-undecanoyl-ACP hydro-lyase): H2O H2O + 10-methyl-trans-undec-2-enoyl-ACP = 10-methyl-3-hydroxy-undecanoyl-ACP
